Dietary Sucrose (part 1 of 3)
Rattus norvegicus, Comparative Toxicogenomics Database, MeSH D019422

Dietary Sucrose results in increased expression of mRNA:
- 2610318N02Rikl, A4galt, Aacs, Aadacl3, Aadacl4, Aatk, Abca17, Abhd3, Acbd7, Acod1, Acr, Actbl2, Actl11, Actn3, Adamdec1, Adamts15, Adamts19, Adamts4, Adcy1, Adcy2, Adcyap1, Add2, Adgrl3, Adm2, Adrb1, Aebp2, Agbl1, Agbl2, Agrp, Ahsp, Aifm3, Alox12e, Alox15, Alpk1, Alpk3, Alx1, Alx3, Alx4, Ankar, Ankk1, Ankrd29, Ankrd55, Ankrd6, Ano7, Apc2, Apex2l1, Aqp2, Arid3a, Ark2c, Arl5c, Armc12, Arnt2, Arr3, Arrdc5, Arsj, Art5, Asah2, Asb1, Asb10, Asb14, Asb18, Asns, Atcay, Atg9b, Atp10a, Atp4a, Atp6v1g2, Atp6v1g3, Avpr1b, Awat1, Awat2, B3gat1, B3gnt3, Baiap2l2, Banf2, Bard1, Batf, Bcl2l15, Bcl3, Bean1, Best1, Bhlhe23, Bicc1, Bicdl1, Blnk, Bmp15, Bnc2, Bok, Bpifa2f, Bpifa3, Brinp2, Btbd17, Btbd7, Btg2, Btg4, Btn2a2, C15h8orf74, C16h10orf71, C1qtnf6, C1qtnf9, C2h1orf56, Cacna1e, Cacna1g, Cacnb1, Cacng2, Cacng5, Cacng8, Cadm4, Calhm3, Camk1g, Camk2a, Camk2b, Camk2d, Ca4, Casp12, Casq1, Cass4, Castor2, Cavin1, Cbln2, Ccdc154, Ccdc157, Ccdc7b, Ccdc85a, Ccdc92, Cckar, Ccl2, Ccl3, Ccl7, Ccr8, Cd160, Cd24, Cd300lg, Cd3d, Cd44, Cd5, Cd52, Cd79a, Cdc7, Cdcp2, Cdh20, Ceacam6, Cebpd, Celf5, Ch25h, Chac1, Chct1, Chrm2, Chrna10, Chrna7 (PMID 26033743)
- Chrna9, Chrng, Chst3, Chst8, Clba1, Cldn17, Cldn20, Cldn9, Clec4d, Clip4, Clnk, Clps, Clul1, Cnksr1, Cntnap4, Col11a2, Col19a1, Coro2a, Cort, Cpeb1, Cplx3, Cpne5, Cradd, Crhbp, Crx, Cryaa, Cryba2, Crybb1, Crygn, Csf1r, Csf2rb, Csf3r, Csn1s1, Csrp3, Cst11, Cst7, Csta, Ctsr, Cubn, Cxcl1, Cxcr2, Cyp11a1, Cyp11b3, Cyp26c1, Cyp2b12, Cyp46a1, Cyp4f18, Dach2, Dand5, Dbi, Dbx2, Dcaf12l2, Defa6, Defb10, Defb17, Defb30, Defb42, Defb5, Dgat2l6, Dgki, Dgkk, Diras1, Dlk2, Dll3, Dmrtc1b, Dnah17, Dnajb13, Dpysl3, Drc7, Dsg3, Dspp, Duox2, Dusp29, Dusp4, Ebf1, Ebf4, Eda, Efcab10, Drc8, Efna2, Egr2, Elmod1, Elovl7, Emx1, Enc1, Enpp6, Entpd3, Epb41l4b, Epgn, Epha6, Epyc, Ermn, Ern2, Esr2, Esyt3, Etv3, F2rl1, F2rl3, Fads2b, Faim2, Fam111a, Fam131b, Fam161a, Fam163a, Fam163b, Fam167a, Fam171b, Fam178b, Fam184b, Fam186b, Fat4, Fbln1, Fbxl7, Fbxo39, Fcho1, Fcnb, Fcrlb, Fer1l4, Ffar2, Fgf11, Fgf23, Fgf4, Figla, Flt4, Fmo13, Fmo6, Fndc11, Fos, Foxe3, Foxq1, Foxs1, Fshb, Fstl3, Fth1l1, G2e3, Gabbr1, Gabra5, Gabrg3, Gabrr3, Gal, Galnt10, Galnt3, Gapdhs, Garin1b, Gbp5, Gdap1l1, Gdf9, Gdpd2, Ghrl, Gjb4 (PMID 26033743)
- Gjc1, Gli1, Gli2, Gli3, Glis2, Glycam1, Gnao1, Gpr101, Gpr132, Gpr143, Gpr152, Gpr157, Gpr161, Gpr165, Gpr26, Gpr27, Gpr45, Gprc5d, Gramd1b, Grid2, Grin1, Grin3a, Grk3, Grm1, Grm4, Grm6, Gsdme, Gsg1, Gys1, Gzmf, Hap1, Hapln1, Has2, Has3, Havcr1, Havcr2, Hbg1, Hcn1, Hcn2, Hdgfl1, Helq, Henmt1, Hey1, Hif3a, Hivep1, Hmga1l1, Hoxb8, Hoxc13, Hoxd1, Hoxd4, Hrh3, Hs3st2, Hs6st2, Hs6st3, Hsd17b14, Hsf2bp, Hsfy2, Htr4, Htr5b, Htr6, Htr7, Htra4, Ifnb1, Igf2bp2, Igfbp1, Igfbpl1, Iglon5, Igsf1, Igsf3, Igsf7l1, Ikzf2, Il12rb2, Il17rd, Il1r2, Il21r, Il22ra1, Il2ra, Il4, Il7r, Ildr1, Inhbb, Inpp5j, Iqgap3, Irx6, Isl2, Itgax, Itpkb, Jakmip3, Kalrn, Kcna5, Kcna6, Kcnc2, Kcnc3, Kcnf1, Kcng1, Kcng3, Kcnh3, Kcnj12, Kcnj4, Kcnj9, Kcnk16, Kcnk2, Kcnk4, Kcnma1, Kcnmb3, Kcnq2, Kcnq3, Kcnq4, Kcns2, Kctd19, Kctd4, Kdm4d, Kel, Kics2, Kiss1, Klf14, Klf6, Klhl15, Klk11, Klk13, Kpna5, Krt12, Krt14, Krt2, Krt72, Krt75, Krt76, Krt77, Krt78, Krt84, Krtap14l, Krtap15-1, Krtap31-1, KRTAP9-5, Lama1, Lamc2, Lbp, Lbx2, Lce1e, Lck, Lcn2, Lcn5, Lcn6, Lgi3, Lhfpl4, Lhx5, Lilrb4, Lin28a, Lingo3, Lipf (PMID 26033743)
- Lmln, Loxhd1, Lrfn2, Lrit1, Lrrc10b, Lrrc25, Lrrc32, Lrrc39, Lrrc63, Lrrc73, Lrrc9, Ltb, Ltb4r2, Ltbp2, Ly6g6d, Ly6g6e, Ly9, Mab21l1, Maff, Mapk11, Mapk4, Marchf1, Matn4, Mc4r, Mcf2l, Meig1, Meltf, Meox1, Mep1a, Mesp2, Slc60a1, Mln, Mmp17, Mmp25, Mpig6b, Mpp2, Mpz, Mrgpre, Mrgprgl1, Mrgprx3, Mrps28, Msh4, Mt3, Mthfd2, Mybl2, Myh3, Myl7, Myt1, Nalf1, Ncald, Nckap5, Ncr3, Neb, Nedd9, Nefl, Nefm, Nek9, Nell1, Nemp2, Neurl1b, Neurl3, Neurod4, Nfasc, Nfatc2, Nfkbid, Nkx2-6, Nkx6-1, Nmur1, Nobox, Nos1ap, Noxo1, Npas1, Nphs2, Nptx2, Npvf, Nr4a1, Nr5a1, Nrap, Nrcam, Nrg2, Nrl, Nsg2, Ntf4, Ntrk2, Ntsr1, Nuak1, Nxf7, Nyx, OBOX5, Olfm1, Olr1, Olr1102, Oprd1, Oprm1, Or10a48, Or10ag57, Or10ak14, Or10ak7e, Or10d1, Or10g1b, Or10g3c, Or10j27, Or10p22, Or11h4c, Or11m3, Or12d2b, Or12j2, Or13a26, Or13a26c, Or13a27, Or13c9, Or1a1, Or1ad8, Or1e21, Or1e25, Or1f31, Or1j13, Or1j16b, Or1l4, Or1n1b, Or1n2, Or1p1, Or1p1e, Or1q1, Or1r1, Or1x2d, Or2ab1, Or2ad1, Or2ag17, Or2ag2b, Or2ak4, Or2ak4c, Or2b11, Or2f1b, Or2f2, Or2g25, Or2h2, Or2n1i, Or2t1, Or2t26, Or2t45, Or2t45b, Or2t48, Or2y12, Or2y14, Or2y1c, Or2y1d, Or2y1g, Or2y1h, Or2y1i (PMID 26033743)
- Or2z2, Or4a69, Or4a71, Or4a77, Or4a77e, Or4a81, Or4b1, Or4b1c, Or4c122, Or4c31, Or4c52, Or4d2b, Or4f14d, Or4f14e, Or4f58, Or4f60b, Or4k5, Or4p8, Or4x11, Or4x6, Or51a25, Or51ah3, Or51e1, Or51f1g, Or51f23c, Or51v8, Or52a5, Or52ad1, Or52ae7b, Or52d13, Or52d3, Or52e3, Or52h2, Or52l1, Or52n4e, Or52p1, Or52r1, Or52z1, Or56b6, Olr1537, Or5ac23, Or5an6, Or5ap2, Or5aq1d, Or5au1, Or5bb12, Or5c1, Or5h17b, Or5p53, Or5t5, Or5w13b, Or5w16, Or5w22, Or6ae1, Or6c35, Or6c35d, Or6c69b, Or6c69e, Or6c88, Or6d12c, Or6d13c, Or6n1, Or7a36, Or7a38, Or7d11, Or7e171d, Or7g12, Or7g18, Or8b101c, Or8b57, Or8g36c, Or8g52, Or8h10c, Or8j3, Or9g19, Or9k2, Or9s14b, Or9s23, Or9s23b, Osbp2, Osmr, Otoa, Otog, Otor, Otud6a, Ovol2, Oxtr, P2rx6, Pcdh17, Pcdh8, Pcdhb14, Pcdhb20, Pcdhb4, Pcdhb9, Pcdhga1, Pde1b, Pde5a, Pde6a, Pde6h, Pde7a, Pde9a, Pdzk1ip1, Pfkfb3, Pfkfb4, Pgam2, Pgm3, Pgr15l, Phf21b, Pigb, Pirt, Pkd2l1, Pla1a, Pla2g10, Pla2g7, Plagl2, Plcd4, Plcxd2, Pld5, Plekhg4, Plp1, Pnlip, Pnma8a, Pou2af1, Pou2af2, Pou3f4, Pou4f2, Ppfia4, Ppp1r1b, Ppp1r1c, Ppp1r9a, Prap1, Prelid3a, Prg2, Prkag3, Prkce, Prl3d1, Prl3d4, Prl5a2, Prl8a7, Prm2, Prm3, Prrt1, Prrt4, Prss1, Prss34, Prss36, Prss38, Prss40, Prss41, Prss46 (PMID 26033743)
- Prss8, Psapl1, Psd2, Psors1c2, Ptchd1, Ptges, Pth, Ptprq, Ptprt, Ptprz1, Pvalb, Pwwp2b, Pycr1, Qrfprl, Rab27b, Rab33a, Rab36, Rab7b, Rad51ap1, Rad51b, Radil, Rag2, Ratnp-3b, Raver2, Rbfox3, Rcor2, Rcsd1, Reg3a, Retn, Retnlg, Rflna, Rgs17, Rgs7, Rhd, Rhov, Rhoxf2b, Rims4, Ripor3, Rnf150, Rnf207, Rph3a, RT1-M10-ps1, RT1-M1-5, RT1-M5, Runx2, S100a8, S100a9, Sash3, Saxo1, Scamp5, Scara3, Scn3b, Scrt1, Scube1, Sele, Sell, Selp, Serp2, Serpinb2, Serpine3, Sftpb, Sftpc, Sh2d4b, Shank1, Shc4, She, Shisa2, Shroom4, Sirpb3, Sit1, Skp2, Slamf8, Slc10a4, Slc10a6, Slc12a8, Slc15a1, Slc16a3, Slc16a5, Slc18a1, Slc1a5, Slc22a20, Slc23a3, Slc23a4, Slc25a18, Slc26a10, Slc28a1, Slc38a5, Slc38a8, Slc39a12, Slc45a1, Slc45a2, Slc46a2, Slc47a1, Slc5a10, Slc66a1, Slc6a11, Slc6a2, Slc6a21, Slc6a4, Slc6a5, Slc6a7, Slc7a1, Slc7a11, Slc7a15, Slc7a9, Slc8a1, Slc9a3, Slco6d1, Slit2, Slitrk1, Slurp1, Slurp2, Smptb, Smr3a, Smr3b, Smyd1, Snai3, Snx32, Soat1, Socs1, Sorcs3, Sost, Sostdc1, Sox10, Sox14, Spag16, Spata13, Spata21, Spata32, Spatc1, Spdef, Specc1, Spink14, Spink5, Spire2, Spmip7, Spmip8, Spn, Spns3, Spo11, Sprr1b, Sqle, Srpk3, Sstr3, Sstr5, St8sia6, Stac, Steap2, Stfa2l1, Stk17b (PMID 26033743)
- Stmn2, Ston1, Sult4a1, Sv2c, Svs5, Syndig1l, Syngap1, Synpo2l, Syp, Sypl2, Syt2, Sytl4, T2, Taar4, Taar7b, Taar9, Tacr2, Tal2, Tas2r125, Tas2r129, Tas2r136, Tbx19, Tcf3, Drc5, Tectb, Tenm4, Tesc, Tex10, Tex21, Tex28, Tfap2e, Tff1, Tgfb1i1, Tgfb2, Tgm3, Timp4, Tlcd2, Tll2, Tm4sf20, Tm4sf5, Tmc5, Slc38a12, Tmem132c, Tmem150b, Tmem169, Tmem278, Tmem44, Tmigd1, Tmprss4, Tmprss5, Tnf, Tnfrsf21, Tnfrsf8, Tnfrsf9, Tnfsf13b, Tnfsf15, Tnni2, Tnni3k, Tnp1, Tnr, Tox, Tpd52l3, Tpo, Tpsb2, Tram1l1, Trank1, Treh, Trem1, Treml4, Mlnr, Trim16, Trim29, Trim66, Trim9, Triml2, Trpm1, Trpm8, Trpv5, Trpv6, Tsga10, Tsga13, Tspan11, Tssk1b, Tssk6, Ttc39d, Ttll2, Ttyh1, Ubxn10, Uck1, Umod, Unc5a, Unc5c, Unc5cl, Usp31, Vangl2, Vax1, Vegp2, Vgll3, Vom1r21, Vom1r24, Vom1r31, Vom1r68, Vom1r73, Vom1r76, Vom1r77, Vom2r28, Vom2r35, Vom2r51, Vopp1, Vpreb3, Vwa3b, Vwa5b1, Wasf2, Wdr27, Wdr88, Wdr93, Wnt5b, Xkr6, Xylt1, Zar1l, Zfp385d, Zfp414, Zfta, Zfyve26, Zic2, Zim1, Znrd2, Zswim5 (PMID 26033743)
- Fads1, Fads2 (PMID 15763435)
- Cnr1 (PMID 18627777)

Dietary Sucrose results in decreased expression of mRNA:
- Abca4, Abcg5, Ca3, Cxcl13, Cyp8b1, Epb41l4a, Fmo1, Gnat2, Lcn3, Lgsn, Lman2l, Lox, Mcm8, Mlc1, Mmd2, Mup4, Nim1k, Ninj2, Nox4, Nrep, Pex26, Prr15, Rab30, Ripk4, Slc2a8, St8sia1, Stac3, Syce1, Taf6l, Tcf21, Tmem116, Tpd52l1, Zdhhc23 (PMID 26033743)
- Cyp27b1 (PMID 18840526)
- Npy (PMID 18627777)
- Scd (PMID 15763435)

Dietary Sucrose results in increased activity of protein:
- Fads2 (PMID 15763435)

Dietary Sucrose results in increased expression of protein:
- Lep (PMID 18627777)

Dietary Sucrose affects the expression of protein:
- Pyy (PMID 18627777)

Interactions in context:
- [Copper co-treated with Dietary Sucrose] results in increased expression of AATK mRNA (PMID 26033743)
- [Choline co-treated with Betaine co-treated with Vitamin B 12 co-treated with Folic Acid co-treated with Dietary Fats co-treated with Dietary Sucrose] results in increased expression of ACACA mRNA (PMID 22648174)
- [Dietary Fats co-treated with Dietary Sucrose co-treated with Folic Acid] results in decreased expression of ACACA protein (PMID 29056104)
- [Dietary Fats co-treated with Dietary Sucrose] results in decreased expression of ACACA mRNA (PMID 29056104)
- [Dietary Fats co-treated with Dietary Sucrose] results in decreased expression of ACACA protein (PMID 29056104)
- [Dietary Sucrose co-treated with Dietary Fats] results in decreased expression of ACACA mRNA (PMID 23529981)
- [Copper co-treated with Dietary Sucrose] results in increased expression of ACLY mRNA (PMID 26033743)
- [Dietary Sucrose co-treated with Dietary Fats co-treated with pterostilbene] affects the activity of ACOX1 protein (PMID 25083823)
- [Copper co-treated with Dietary Sucrose] results in increased expression of ADAMDEC1 mRNA (PMID 26033743)
- [Copper co-treated with Dietary Sucrose] results in increased expression of ADAMTS15 mRNA (PMID 26033743)
- [Copper co-treated with Dietary Sucrose] results in decreased expression of ADCY10 mRNA (PMID 26033743)
- [Copper co-treated with Dietary Sucrose] results in increased expression of ADCY2 mRNA (PMID 26033743)
- [Copper co-treated with Dietary Sucrose] results in increased expression of ADCYAP1 mRNA (PMID 26033743)
- [Copper co-treated with Dietary Sucrose] results in increased expression of ADD2 mRNA (PMID 26033743)
- [Dietary Sucrose co-treated with Dietary Fats co-treated with apple polyphenol extract] results in increased expression of AEBP1 mRNA (PMID 23529981)
- [Copper co-treated with Dietary Sucrose] results in increased expression of AEBP2 mRNA (PMID 26033743)
- [Copper co-treated with Dietary Sucrose] results in increased expression of AGBL1 mRNA (PMID 26033743)
- [Copper co-treated with Dietary Sucrose] results in increased expression of AHSP mRNA (PMID 26033743)
- [Dietary Fats co-treated with Dietary Sucrose] results in decreased expression of AKT2 mRNA (PMID 29056104)
- [Copper co-treated with Dietary Sucrose] results in increased expression of ALAS2 mRNA (PMID 26033743)
- [Copper co-treated with Dietary Sucrose] results in increased expression of ALX1 mRNA (PMID 26033743)
- [Dietary Fats co-treated with Dietary Sucrose] results in increased expression of APLN mRNA (PMID 22738222)
- apple polyphenol extract inhibits the reaction [[Dietary Sucrose co-treated with Dietary Fats] results in decreased methylation of AQP7 promoter] (PMID 23529981)
- [Dietary Sucrose co-treated with Dietary Fats co-treated with apple polyphenol extract] results in increased expression of AQP7 mRNA (PMID 23529981)
- [Dietary Sucrose co-treated with Dietary Fats] results in decreased methylation of AQP7 promoter (PMID 23529981)
- [Dietary Sucrose co-treated with lard] results in decreased expression of ARG2 mRNA (PMID 32581811)
- [Copper co-treated with Dietary Sucrose] results in increased expression of ARSJ mRNA (PMID 26033743)
- [Copper co-treated with Dietary Sucrose] results in increased expression of ASB14 mRNA (PMID 26033743)
- [Copper co-treated with Dietary Sucrose] results in increased expression of ASB7 mRNA (PMID 26033743)
- [Copper co-treated with Dietary Sucrose] results in increased expression of ATP4A mRNA (PMID 26033743)
- [Copper co-treated with Dietary Sucrose] results in increased expression of ATP6V1G3 mRNA (PMID 26033743)
- [Copper co-treated with Dietary Sucrose] results in increased expression of AVPR1B mRNA (PMID 26033743)
- [Copper co-treated with Dietary Sucrose] results in increased expression of AWAT1 mRNA (PMID 26033743)
- [Copper co-treated with Dietary Sucrose] results in increased expression of BAIAP2L2 mRNA (PMID 26033743)
- [Copper co-treated with Dietary Sucrose] results in increased expression of BANF2 mRNA (PMID 26033743)
- [Copper co-treated with Dietary Sucrose] results in increased expression of BARD1 mRNA (PMID 26033743)
- [Copper co-treated with Dietary Sucrose] results in increased expression of BLNK mRNA (PMID 26033743)
- [Copper co-treated with Dietary Sucrose] results in increased expression of BMP15 mRNA (PMID 26033743)
- [Copper co-treated with Dietary Sucrose] results in decreased expression of BMPER mRNA (PMID 26033743)
- [Copper co-treated with Dietary Sucrose] results in increased expression of BRINP2 mRNA (PMID 26033743)
- [Copper co-treated with Dietary Sucrose] results in increased expression of BTBD17 mRNA (PMID 26033743)
- [Copper co-treated with Dietary Sucrose] results in increased expression of CACNA1G mRNA (PMID 26033743)
- [Copper co-treated with Dietary Sucrose] results in increased expression of CACNG2 mRNA (PMID 26033743)
- [Copper co-treated with Dietary Sucrose] results in increased expression of CACNG5 mRNA (PMID 26033743)
- [Copper co-treated with Dietary Sucrose] results in increased expression of CADM4 mRNA (PMID 26033743)
- [Copper co-treated with Dietary Sucrose] results in decreased expression of CALN1 mRNA (PMID 26033743)
- [Copper co-treated with Dietary Sucrose] results in increased expression of CAR4 mRNA (PMID 26033743)
- [Copper co-treated with Dietary Sucrose] results in increased expression of CASTOR2 mRNA (PMID 26033743)
- [Copper deficiency co-treated with Dietary Sucrose] results in increased activity of CAT protein (PMID 19539026)
- [Dietary Sucrose co-treated with Dietary Fats] results in increased expression of CAV1 mRNA (PMID 23529981)
- [Dietary Fats co-treated with Dietary Sucrose] results in decreased expression of CBL mRNA (PMID 29056104)
- [Copper co-treated with Dietary Sucrose] results in increased expression of CCDC7 mRNA (PMID 26033743)
- [Copper co-treated with Dietary Sucrose] results in increased expression of CCDC85A mRNA (PMID 26033743)
- [Copper co-treated with Dietary Sucrose] results in increased expression of CCKAR mRNA (PMID 26033743)
- [Choline co-treated with Betaine co-treated with Vitamin B 12 co-treated with Folic Acid co-treated with Dietary Fats co-treated with Dietary Sucrose] results in decreased expression of CCL2 mRNA (PMID 22648174)
- [Copper co-treated with Dietary Sucrose] results in increased expression of CCR8 mRNA (PMID 26033743)
- [Copper co-treated with Dietary Sucrose] results in increased expression of CD52 mRNA (PMID 26033743)
- [Dietary Fats co-treated with Dietary Sucrose] results in decreased expression of CDKN1A mRNA (PMID 22738222)
- [Copper co-treated with Dietary Sucrose] results in increased expression of CEACAM6 mRNA (PMID 26033743)
- [Copper co-treated with Dietary Sucrose] results in increased expression of CELF5 mRNA (PMID 26033743)
- [Copper co-treated with Dietary Sucrose] results in increased expression of CHRNA9 mRNA (PMID 26033743)
- [Copper co-treated with Dietary Sucrose] results in increased expression of CLCA1 mRNA (PMID 26033743)
- [Copper co-treated with Dietary Sucrose] results in increased expression of CLEC4D mRNA (PMID 26033743)
- [Copper co-treated with Dietary Sucrose] results in increased expression of CPEB1 mRNA (PMID 26033743)
- [Dietary Sucrose co-treated with Dietary Fats co-treated with pterostilbene] affects the activity of CPT1A protein (PMID 25083823)
- [Copper co-treated with Dietary Sucrose] results in decreased expression of CRAT mRNA (PMID 26033743)
- [Copper co-treated with Dietary Sucrose] results in increased expression of CRX mRNA (PMID 26033743)
- [Copper co-treated with Dietary Sucrose] results in increased expression of CSF3R mRNA (PMID 26033743)
- [Copper co-treated with Dietary Sucrose] results in increased expression of CSN1S1 mRNA (PMID 26033743)
- [Copper co-treated with Dietary Sucrose] results in increased expression of CTSR mRNA (PMID 26033743)
- [Copper co-treated with Dietary Sucrose] results in increased expression of CYP11B3 mRNA (PMID 26033743)
- 1,7-phenanthroline inhibits the reaction [[Dietary Fats co-treated with Dietary Sucrose] results in decreased expression of CYP1A1 protein] (PMID 17967931)
- [Dietary Fats co-treated with Dietary Sucrose] results in decreased expression of CYP1A1 protein (PMID 17967931)
- 1,7-phenanthroline inhibits the reaction [[Dietary Fats co-treated with Dietary Sucrose] results in decreased expression of CYP1A2 protein] (PMID 17967931)
- [Dietary Fats co-treated with Dietary Sucrose] results in decreased expression of CYP1A2 mRNA (PMID 17967931)
- [Dietary Fats co-treated with Dietary Sucrose] results in decreased expression of CYP1A2 protein (PMID 17967931)
- [Copper co-treated with Dietary Sucrose] results in increased expression of CYP2B12 mRNA (PMID 26033743)
- [Dietary Sucrose co-treated with lard] results in increased expression of CYP2E1 mRNA (PMID 32581811)
- nuciferine inhibits the reaction [[Dietary Sucrose co-treated with lard] results in increased expression of CYP2E1 mRNA] (PMID 32581811)
- [Dietary Sucrose co-treated with lard] results in increased expression of CYP3A4 mRNA (PMID 32581811)
- nuciferine inhibits the reaction [[Dietary Sucrose co-treated with lard] results in increased expression of CYP3A4 mRNA] (PMID 32581811)
- [Copper co-treated with Dietary Sucrose] results in decreased expression of CYP4A2 mRNA (PMID 26033743)
- [Copper co-treated with Dietary Sucrose] results in increased expression of DIRAS1 mRNA (PMID 26033743)
- [Copper co-treated with Dietary Sucrose] results in increased expression of DLK2 mRNA (PMID 26033743)
- [Dietary Fats co-treated with Dietary Sucrose] results in decreased expression of DOK3 mRNA (PMID 29056104)
- [Copper co-treated with Dietary Sucrose] results in increased expression of DUSP29 mRNA (PMID 26033743)
- [Copper co-treated with Dietary Sucrose] results in increased expression of E2F8 mRNA (PMID 26033743)
- [Copper co-treated with Dietary Sucrose] results in increased expression of EBF1 mRNA (PMID 26033743)
- [Copper co-treated with Dietary Sucrose] results in increased expression of EFCAB6 mRNA (PMID 26033743)
- [Copper co-treated with Dietary Sucrose] results in increased expression of ENPP6 mRNA (PMID 26033743)
- [Copper co-treated with Dietary Sucrose] results in increased expression of ESR2 mRNA (PMID 26033743)
- Troglitazone inhibits the reaction [Dietary Sucrose results in increased expression of FADS1 mRNA] (PMID 15763435)
- [Dietary Sucrose co-treated with lard] results in increased expression of FADS2 mRNA (PMID 32581811)
- nuciferine inhibits the reaction [[Dietary Sucrose co-treated with lard] results in increased expression of FADS2 mRNA] (PMID 32581811)
- Troglitazone inhibits the reaction [Dietary Sucrose results in increased activity of FADS2 protein] (PMID 15763435)
- Troglitazone inhibits the reaction [Dietary Sucrose results in increased expression of FADS2 mRNA] (PMID 15763435)
- [Copper co-treated with Dietary Sucrose] results in increased expression of FAM161A mRNA (PMID 26033743)
- [Copper co-treated with Dietary Sucrose] results in increased expression of FAM163A mRNA (PMID 26033743)
- [Copper co-treated with Dietary Sucrose] results in increased expression of FAM163B mRNA (PMID 26033743)
- [Copper co-treated with Dietary Sucrose] results in increased expression of FAM184B mRNA (PMID 26033743)
- [Copper co-treated with Dietary Sucrose] results in increased expression of FAM83F mRNA (PMID 26033743)
- [Copper co-treated with Dietary Sucrose] results in increased expression of FANCG mRNA (PMID 26033743)
- [Choline co-treated with Betaine co-treated with Vitamin B 12 co-treated with Folic Acid] affects the reaction [[Dietary Fats co-treated with Dietary Sucrose] affects the methylation of FASN promoter] (PMID 22648174)
- [Copper co-treated with Dietary Sucrose] results in increased expression of FASN mRNA (PMID 26033743)
- [Dietary Fats co-treated with Dietary Sucrose] affects the expression of FASN mRNA (PMID 22648174)
- [Dietary Fats co-treated with Dietary Sucrose] affects the methylation of FASN promoter (PMID 22648174)
- [Dietary Fats co-treated with Dietary Sucrose] results in decreased expression of FASN mRNA (PMID 22738222, 29056104)
- [Dietary Sucrose co-treated with Dietary Fats co-treated with pterostilbene] affects the activity of FASN protein (PMID 25083823)
- [Dietary Sucrose co-treated with Dietary Fats] results in decreased expression of FASN mRNA (PMID 23529981)
- [Copper co-treated with Dietary Sucrose] results in increased expression of FBXL7 mRNA (PMID 26033743)
- [Copper co-treated with Dietary Sucrose] results in increased expression of FGF11 mRNA (PMID 26033743)
- [Copper co-treated with Dietary Sucrose] results in increased expression of FIGLA mRNA (PMID 26033743)
- [Copper co-treated with Dietary Sucrose] results in decreased expression of FMO1 mRNA (PMID 26033743)
- [Copper co-treated with Dietary Sucrose] results in increased expression of FMO13 mRNA (PMID 26033743)
- [Copper co-treated with Dietary Sucrose] results in increased expression of FMO9P mRNA (PMID 26033743)
- [Copper co-treated with Dietary Sucrose] results in increased expression of FSHB mRNA (PMID 26033743)
- [Copper co-treated with Dietary Sucrose] results in increased expression of FSTL3 mRNA (PMID 26033743)
